C1QBP inhibits the activity of MRE11 (Human).
Organism: Homo sapiens
Type: Gene Ontology causal activity model

Activities in causal order:
1. enzyme inhibitor activity, enabled by C1QBP [PMID 31353207]
   input: MRE11 [PMID 31353207]
   part of: negative regulation of double-strand break repair via homologous recombination [PMID 31353207]
   directly negatively regulates (-) step 3 (MRE11 3'-5'-DNA exonuclease activity) [PMID 31353207]; step 2 (MRE11 DNA endonuclease activity) [PMID 31353207]
2. DNA endonuclease activity, enabled by MRE11 [PMID 27814491, PMID 27889449]
   occurs in: site of double-strand break [PMID 15916964, PMID 30612738]
   part of: double-strand break repair via homologous recombination [PMID 29670289, PMID 30612738]
3. 3'-5'-DNA exonuclease activity, enabled by MRE11 [PMID 26240375, PMID 27889449]
   occurs in: site of double-strand break [PMID 15916964, PMID 30612738]
   part of: double-strand break repair via homologous recombination [PMID 29670289, PMID 30612738]

Gene products: C1QBP, MRE11